4,8,12-trimethyltridecanoyl-CoA:propanoyl-CoA C2-4,8,12-trimethyltridecanoyltransferase
KEGG reaction R05330

Equation:
4,8,12-Trimethyltridecanoyl-CoA + Propanoyl-CoA <=> 3-Oxopristanoyl-CoA + CoA

Compounds:
CoA (C00010, C21H36N7O16P3S)
Propanoyl-CoA (C00100, C24H40N7O17P3S)
4,8,12-Trimethyltridecanoyl-CoA (C07296, C37H66N7O17P3S)
3-Oxopristanoyl-CoA (C07297, C40H70N7O18P3S)

Substrate-product pairs:
CoA / 4,8,12-Trimethyltridecanoyl-CoA (RC00004)
Propanoyl-CoA / 3-Oxopristanoyl-CoA (RC00405)

Enzymes:
propanoyl-CoA C-acyltransferase (EC 2.3.1.176)

Cross-references:
RHEA: 10411
